# TFE3
Organism: Homo sapiens
Identifier: P19532
Protein name: Transcription factor E3

Regulation collected from pathway and interaction resources:
- CDK4 (Cyclin-dependent kinase 4) activates TFE3 [PhosphoSite, SIGNOR; PMID 32662822]
- CDK6 (Cyclin-dependent kinase 6) activates TFE3 [PhosphoSite, SIGNOR; PMID 32662822]
- Signalling regulators without a cited paper, each activates TFE3: MAFB, STK11 [Wang]
- AR (Androgen receptor) regulates transcription of TFE3 [HTRIdb; PMID 20610535]
- E2F3 (Transcription factor E2F3) induces transcription of TFE3 [TRRUST, DoRothEA confidence D; PMID 12748276]
- Phosphorylation at Ser246 by CDK4 [PhosphoSite]; CDK6 [PhosphoSite]
- Binding partners, no direction known: E2F3 [HPRD, Lit-BM-17, Wang; PMID 12748276]; MITF [BioGRID, HINT, HPRD; PMID 11818452, 15507434, 33961781, 11930005]; SMAD3 [HINT, HPRD, Wang; PMID 10557285, 12551947, 10973944]; SMAD4 [HINT, HPRD, Wang; PMID 10557285, 12551947]; TFE3 [HINT, HPRD; PMID 2044953, 34225079]; TFEB [HINT, HPRD; PMID 26496610, 33961781, 9806910]

Intercellular roles and location: intracellular